Organism: Brucella abortus (strain 2308)

Sub-pathway: chorismate from D-erythrose 4-phosphate and phosphoenolpyruvate
Step 2 of 7: 3-dehydroquinate synthase, gene aroB (BAB1_2029), UniProt Q2YR43, EC 4.2.3.4
  7-phospho-2-dehydro-3-deoxy-D-arabino-heptonate = 3-dehydroquinate + phosphate [RHEA:21968]
  Cofactors: Co(2+), Zn(2+), NAD(+)
  Location: Cytoplasm
  Evidence for the pathway: by sequence model
Step 3 of 7: 3-dehydroquinate dehydratase, gene aroQ (BAB1_0926), UniProt Q2YNP1, EC 4.2.1.10
  3-dehydroquinate = 3-dehydroshikimate + H2O [RHEA:21096]
  Evidence for the pathway: by sequence model
Step 4 of 7: Shikimate dehydrogenase (NADP(+)), gene aroE (BAB1_2070), UniProt Q2YR04, EC 1.1.1.25
  shikimate + NADP(+) = 3-dehydroshikimate + NADPH + H(+) [RHEA:17737]
  Function: Involved in the biosynthesis of the chorismate, which leads to the biosynthesis of aromatic amino acids. Catalyzes the reversible NADPH linked reduction of 3-dehydroshikimate (DHSA) to yield shikimate (SA).
  Evidence for the pathway: by sequence model
Step 5 of 7: Shikimate kinase, gene aroK (BAB1_2030), UniProt Q2YR42, EC 2.7.1.71
  shikimate + ATP = 3-phosphoshikimate + ADP + H(+) [RHEA:13121]
  Cofactors: Mg(2+)
  Location: Cytoplasm
  Evidence for the pathway: by sequence model
Step 6 of 7: 3-phosphoshikimate 1-carboxyvinyltransferase, gene aroA (BAB1_0023), UniProt Q2YPN6, EC 2.5.1.19
  3-phosphoshikimate + phosphoenolpyruvate => 5-O-(1-carboxyvinyl)-3-phosphoshikimate + phosphate [RHEA:21256]
  Location: Cytoplasm
  Function: Catalyzes the transfer of the enolpyruvyl moiety of phosphoenolpyruvate (PEP) to the 5-hydroxyl of shikimate-3-phosphate (S3P) to produce enolpyruvyl shikimate-3-phosphate and inorganic phosphate.
  Evidence for the pathway: by sequence model
Step 7 of 7: Chorismate synthase, gene aroC (BAB1_0454), UniProt Q2YMF8, EC 4.2.3.5
  5-O-(1-carboxyvinyl)-3-phosphoshikimate = chorismate + phosphate [RHEA:21020]
  Cofactors: FMNH2
  Evidence for the pathway: by sequence model

Pathway: chorismate biosynthesis (metabolic intermediate biosynthesis) in Brucella abortus (strain 2308).
